Organism: Thermoanaerobacter sp. (strain X514)

Member: Cyclic pyranopterin monophosphate synthase, gene moaC (Teth514_1393), UniProt B0K0F7, EC 4.6.1.17
  (8S)-3',8-cyclo-7,8-dihydroguanosine 5'-triphosphate = cyclic pyranopterin phosphate + diphosphate [RHEA:49580]
  Function: Catalyzes the conversion of (8S)-3',8-cyclo-7,8-dihydroguanosine 5'-triphosphate to cyclic pyranopterin monophosphate (cPMP).
  Evidence for the pathway: by sequence model

Pathway: molybdopterin biosynthesis (cofactor biosynthesis) in Thermoanaerobacter sp. (strain X514).
